Pathway figure: Possible negative feedback effects of estrogen-activated cAMP-PKA (protein kinase A) pathway on the estrogen-activated Ras-Raf-MAPK (mitogen-activated protein kinase) pathway of cell proliferation
Paper: Membrane estrogen receptor-α levels in MCF-7 breast cancer cells predict cAMP and proliferation responses. Dragoslava Zivadinovic, et al. Breast Cancer Res. 2005;7(1):R101-R112. PMC1064104, F9

Caption: Possible negative feedback effects of estrogen-activated cAMP-PKA (protein kinase A) pathway on the estrogen-activated Ras-Raf-MAPK (mitogen-activated protein kinase) pathway of cell proliferation. The up arrow indicates a cAMP increase. AC, adenylyl cyclase; E2, 17β-estradiol; ERK, extracellular signal-regulated kinase; MEK, MAPK kinase.
